EC 3.2.1.95: dextran 1,6-alpha-isomaltotriosidase (BRENDA)
Reaction: (Glcalpha(1-6))n + H2O = (Glcalpha(1-6))n-3 + isomaltotriose
Class: dextran 1,6-alpha-isomaltotriosidase

Sugiura, M.; Ito, A.; Yamaguchi, T. Studies on dextranase. II. New exo-dextranase from Brevibacterium fuscum var. Dextranlyticum (1974), Biochim. Biophys. Acta, 350, 61-70.
Organisms: Brevibacterium fuscum
Protein: var. dextranlyticum
Substrates and products: dextran + H2O -> isomaltotriose; isomaltodextrin + H2O -> isomaltotriose (reduced); Sephadex G-100 + H2O -> ?; Sephadex G-200 + H2O -> ?
Inhibitors (-): AgNO3 (2 mM, 97% inhibition); CuSO4 (2 mM, 76% inhibition); HgCl2 (2 mM, complete inhibition); Iodine (2 mM, complete inhibition); N-bromosuccinimide (2 mM, complete inhibition)
pH optimum: 7-7.5
pH range: 6.5-8 (85% of maximum activity at pH 6.5 and pH 8.0)
pH stability: 5.6-11 (37°C, 12 h, stable)
Thermal stability: 50 °C (pH 7.5, 30 min, stable up to); 60 °C (pH 7.5, 30 min, 30% loss of activity)

Mizuno, T.; Mori, H.; Ito, H.; Matsui, H.; Kimura, A.; Chiba, S. Molecular cloning of isomaltotrio-dextranase gene from Brevibacterium fuscum var. dextranlyticum strain 0407 and its expression in Escherichia coli (1999), Biosci. Biotechnol. Biochem., 63, 1582-1588.
Organisms: Brevibacterium fuscum, Brevibacterium fuscum 407
Protein: strain 0407; var. dextranlyticum [Brevibacterium fuscum]; strain 0407 [Brevibacterium fuscum 407]
Substrates and products: dextran + H2O -> isomaltotriose [Brevibacterium fuscum, Brevibacterium fuscum 407]
KM: Km: 0.72 mg/ml for the recombinant enzyme and 0.26 mg/ml for the native enzyme [Brevibacterium fuscum]
Specific activity: 21.5 µmol/min/mg (recombinant enzyme) [Brevibacterium fuscum]
Subunits: x * 68000, SDS-PAGE [Brevibacterium fuscum]
Molecular weight: 68000 Da (x * 68000, SDS-PAGE) [Brevibacterium fuscum]
pH optimum: 7.5 (recombinant enzyme) [Brevibacterium fuscum]
Cloning: expression in Escherichia coli [Brevibacterium fuscum]
Purification: recombinant enzyme [Brevibacterium fuscum]